MNXR163600: GDP-6-deoxy-alpha-D-altrose:sordaricin 6-deoxy-D-altrosyltransferase

Reaction: GDP-6-deoxy-alpha-D-altrose (MNXM1100826) + sordaricin (MNXM746126) = GDP (MNXM1103285) + H(+) (MNXM1) + 4'-O-demethylsordarin (MNXM746127)
Mass and charge balanced.
EC numbers: 2.4.1.353 (sordaricin 6-deoxyaltrosyltransferase)

The same reaction in each source database:
- KEGG R12012 (GDP-6-deoxy-alpha-D-altrose:sordaricin 6-deoxy-D-altrosyltransferase): GDP-6-deoxy-alpha-D-altrose + Sordaricin <=> 4'-O-Demethylsordarin + GDP
- Rhea 11400: sordaricin + GDP-6-deoxy-alpha-D-altrose = 4'-O-demethylsordarin + GDP + H(+)
